Drug: Morrhuate sodium (USP)
KEGG drug D05079

Efficacy:
* Sclerosing agent (varicosed vein)

Cross-references:
* CAS: 8031-09-2
* PubChem: 47206806
